SEC23B
Type: protein
Organism: Homo sapiens
Identifier: Q15437
Protein name: Protein transport protein Sec23B

Targets:
SEC23B acts, with unknown effect, on UBA52 by binding. PMID 30605680
SEC23B is a component of COPII vesicle (complex). PMID 30605680